# IRF4
Type: protein
Organism: Homo sapiens
Identifier: Q15306
Protein name: Interferon regulatory factor 4

Targets:
- IRF4 up-regulates M2_polarization (phenotype) (indirect). PMID 22378047, PMID 20729857
- IRF4 down-regulates the activity of IRF5. PMID 22378047
- IRF4 down-regulates M1_polarization (phenotype) (indirect). PMID 22378047
- IRF4 down-regulates the activity of RIPK2 by binding. PMID 24670424
- IRF4 increases the expression of FCER2 by transcriptional regulation (indirect). PMID 11342629
- IRF4 increases the expression of IL4 by transcriptional regulation (indirect). PMID 11956291
- IRF4 represses the expression of CD68 by transcriptional regulation (indirect). PMID 12676954